OptFlux repository model EctoGEM-1.0: Reactions with no subsystem (part 7 of 8)
Organism: an organism that the file does not name
1866 reactions.

- metacyc:Donor-H2 + metacyc:OXYGEN-MOLECULE + metacyc:CPD-13815 → metacyc:CPD-8121 + metacyc:Acceptor + 2 metacyc:WATER in the cell. metacyc:RXN-12794, no gene assigned.
- metacyc:OXYGEN-MOLECULE + metacyc:1-7-DIMETHYLXANTHINE + metacyc:WATER → metacyc:CPD-12483 + metacyc:HYDROGEN-PEROXIDE in the cell. metacyc:RXN-11520, no gene assigned.
- metacyc:ALLANTOATE + metacyc:WATER → metacyc:UREA + metacyc:CPD-1091 in the cell. metacyc:ALLANTOICASE-RXN, no gene assigned.
- metacyc:GLC-1-P + metacyc:WATER → metacyc:Pi + metacyc:D-Glucose in the cell. metacyc:GLUCOSE-1-PHOSPHAT-RXN, no gene assigned.
- metacyc:CMP + metacyc:WATER → metacyc:Pi + metacyc:CYTIDINE in the cell. metacyc:RXN-14026, no gene assigned.
- metacyc:CYTIDINE + metacyc:ATP → metacyc:CMP + metacyc:PROTON + metacyc:ADP in the cell. metacyc:CYTIKIN-RXN, no gene assigned.
- metacyc:cis-cis-D19-37-3-oxo-C56-2-ACPs + metacyc:NADPH + metacyc:PROTON → metacyc:cis-cis-D19-37-3-hydroxyC56-2-ACPs + metacyc:NADP in the cell. metacyc:RXN1G-409, no gene assigned.
- metacyc:3-oxo-behenoyl-ACPs + metacyc:NADPH + metacyc:PROTON → metacyc:R-3-hydroxybehenoyl-ACPs + metacyc:NADP in the cell. metacyc:RXN1G-469, no gene assigned.
- metacyc:b-Keto-cis-D5-dodecenoyl-ACPs + metacyc:PROTON + metacyc:NADPH → metacyc:b-Hydroxy-cis-D5-dodecenoyl-ACPs + metacyc:NADP in the cell. metacyc:RXN0-2142, no gene assigned.
- metacyc:3-Ketopimeloyl-ACP-methyl-esters + metacyc:NADPH + metacyc:PROTON → metacyc:3-hydroxypimeloyl-ACP-methyl-esters + metacyc:NADP in the cell. metacyc:RXN-11480, no gene assigned.
- 4 metacyc:Cytochromes-C-Oxidized + metacyc:CPD-330 ⇌ 4 metacyc:Cytochromes-C-Reduced + metacyc:L-DEHYDRO-ASCORBATE + 4 metacyc:PROTON in the cell. metacyc:RXN-13183, no gene assigned.
- metacyc:NADPH + metacyc:L-DEHYDRO-ASCORBATE → metacyc:ASCORBATE + metacyc:NADP in the cell. metacyc:RXN-10980, no gene assigned.
- 2 metacyc:Cytochromes-C-Oxidized + metacyc:ASCORBATE → 2 metacyc:Cytochromes-C-Reduced + metacyc:L-DEHYDRO-ASCORBATE + 2 metacyc:PROTON in the cell. metacyc:RXN-12876, no gene assigned.
- 2 metacyc:Oxidized-ferredoxins + metacyc:5-METHYL-THF ⇌ 2 metacyc:Reduced-ferredoxins + 2 metacyc:PROTON + metacyc:METHYLENE-THF in the cell. metacyc:RXN-5061, no gene assigned.
- metacyc:cis-delta17-3-oxo-C36-ACPs + metacyc:NADPH + metacyc:PROTON → metacyc:cis-delta17-3-hydroxyC36-ACPs + metacyc:NADP in the cell. metacyc:RXN1G-881, no gene assigned.
- metacyc:Ubiquinones + 2 metacyc:PROTON + 2 metacyc:E- → metacyc:Ubiquinols in the cell. metacyc:RXN0-5244, no gene assigned.
- metacyc:Ubiquinones + metacyc:ETF-Reduced ⇌ metacyc:Ubiquinols + metacyc:ETF-Oxidized in the cell. metacyc:1.5.5.1-RXN, no gene assigned.
- metacyc:ETF-Oxidized + metacyc:ISOVALERYL-COA → metacyc:ETF-Reduced + metacyc:3-METHYL-CROTONYL-COA in the cell. metacyc:RXN0-2301, no gene assigned.
- metacyc:ATP + metacyc:HCO3 + metacyc:3-METHYL-CROTONYL-COA → metacyc:ADP + metacyc:Pi + metacyc:PROTON + metacyc:TRANS-3-METHYL-GLUTACONYL-COA in the cell. metacyc:METHYLCROTONYL-COA-CARBOXYLASE-RXN, no gene assigned.
- 2 metacyc:PROTON + metacyc:DIHYDROXY-ACETONE-PHOSPHATE + 2 metacyc:E- ⇌ metacyc:GLYCEROL-3P in the cell. metacyc:RXN0-5257, no gene assigned.
- metacyc:Long-Chain-Acyl-CoAs + metacyc:GLYCEROL-3P → metacyc:CO-A + metacyc:ACYL-SN-GLYCEROL-3P in the cell. metacyc:RXN-1381, no gene assigned.
- metacyc:ACYL-SN-GLYCEROL-3P + metacyc:ACYL-ACP → metacyc:L-PHOSPHATIDATE + metacyc:ACP in the cell. metacyc:1-ACYLGLYCEROL-3-P-ACYLTRANSFER-RXN, no gene assigned.
- metacyc:ACYL-ACP + metacyc:GLYCEROL-3P → metacyc:ACYL-SN-GLYCEROL-3P + metacyc:ACP in the cell. metacyc:RXN-10462, no gene assigned.
- metacyc:PYRUVATE + 2 metacyc:PROTON + 2 metacyc:E- ⇌ metacyc:D-LACTATE in the cell. metacyc:RXN0-5261, no gene assigned.
- metacyc:ETR-Quinones + metacyc:D-LACTATE → metacyc:ETR-Quinols + metacyc:PYRUVATE in the cell. metacyc:DLACTDEHYDROGFAD-RXN, no gene assigned.
- metacyc:TRP + metacyc:PYRUVATE → metacyc:L-ALPHA-ALANINE + metacyc:INDOLE_PYRUVATE in the cell. metacyc:RXN-10139, no gene assigned.
- metacyc:Acceptor + metacyc:D-LACTATE ⇌ metacyc:PYRUVATE + metacyc:Donor-H2 in the cell. metacyc:D-2-HYDROXY-ACID-DEHYDROGENASE-RXN, no gene assigned.
- metacyc:Donor-H2 + metacyc:LINOLEIC_ACID + metacyc:OXYGEN-MOLECULE → metacyc:Acceptor + 2 metacyc:WATER + metacyc:CPD-8117 in the cell. metacyc:RXN-11680, no gene assigned.
- metacyc:Aryl-Dialkyl-Phosphate + metacyc:WATER ⇌ metacyc:Aryl-Alcohol + metacyc:Dialkyl-phosphates in the cell. metacyc:ARYLDIALKYLPHOSPHATASE-RXN, no gene assigned.
- metacyc:CANAVANINE + metacyc:WATER → metacyc:PROTON + metacyc:L-CANALINE + metacyc:UREA in the cell. metacyc:RXN-34, no gene assigned.
- metacyc:CARBAMOYL-P + metacyc:L-CANALINE → metacyc:Pi + metacyc:O-UREIDOHOMOSERINE in the cell. metacyc:RXN-9, no gene assigned.
- metacyc:ATP + metacyc:L-ASPARTATE + metacyc:O-UREIDOHOMOSERINE → metacyc:AMP + metacyc:PPI + metacyc:PROTON + metacyc:CANAVANINOSUCCINATE in the cell. metacyc:RXN-10, no gene assigned.
- metacyc:CANAVANINOSUCCINATE → metacyc:FUM + metacyc:CANAVANINE in the cell. metacyc:RXN-22, no gene assigned.
- metacyc:PLASTOQUINONE + 2 metacyc:PROTON + 2 metacyc:E- → metacyc:PLASTOQUINOL-1 in the cell. metacyc:RXN-12648, no gene assigned.
- 2 metacyc:PLASTOQUINONE + metacyc:CPD-12321 ⇌ 2 metacyc:PLASTOQUINOL-1 + metacyc:CPD-7535 in the cell. metacyc:RXN-11355, no gene assigned.
- metacyc:CPD-7535 → metacyc:CPD-7526 in the cell. metacyc:RXN-11354, no gene assigned.
- metacyc:Menaquinones + 2 metacyc:PROTON + 2 metacyc:E- → metacyc:Menaquinols in the cell. metacyc:RXN0-5254, no gene assigned.
- metacyc:ETR-Quinones + 2 metacyc:PROTON + 2 metacyc:E- → metacyc:ETR-Quinols in the cell. metacyc:RXN0-5259, no gene assigned.
- metacyc:NAD + metacyc:PROTON + 2 metacyc:E- ⇌ metacyc:NADH in the cell. metacyc:RXN0-5248, no gene assigned.
- metacyc:Ubiquinones + 2 metacyc:PROTON + 2 metacyc:E- ⇌ metacyc:Ubiquinols in the cell. metacyc:TRANS-RXN0-237, no gene assigned.
- metacyc:Ubiquinols + 2 metacyc:Cytochromes-C-Oxidized ⇌ 2 metacyc:Cytochromes-C-Reduced + metacyc:Ubiquinones in the cell. metacyc:1.10.2.2-RXN, no gene assigned.
- 4 metacyc:Cytochromes-C-Reduced + metacyc:OXYGEN-MOLECULE → 2 metacyc:WATER + 4 metacyc:Cytochromes-C-Oxidized in the cell. metacyc:CYTOCHROME-C-OXIDASE-RXN, no gene assigned.
- metacyc:CPD-12032 + metacyc:WATER → 2 metacyc:PROTON + metacyc:HYDROGEN-PEROXIDE + metacyc:CPD-12036 in the cell. metacyc:RXN-11084, no gene assigned.
- metacyc:NADPH + metacyc:PROTON + metacyc:CPD-10260 → metacyc:NADP + metacyc:CPD-10261 in the cell. metacyc:RXN-9544, no gene assigned.
- metacyc:CPD-10261 → metacyc:CPD-10262 + metacyc:WATER in the cell. metacyc:RXN-9545, no gene assigned.
- metacyc:ACYL-COA + metacyc:WATER → metacyc:Carboxylates + metacyc:PROTON + metacyc:CO-A in the cell. metacyc:ACYL-COA-HYDROLASE-RXN, no gene assigned.
- metacyc:NADPH + metacyc:PROTON + metacyc:CPD-10262 → metacyc:NADP + metacyc:STEAROYL-COA in the cell. metacyc:RXN-9546, no gene assigned.
- metacyc:CPD-13578 + metacyc:WATER → metacyc:PROTON + metacyc:AMMONIA + metacyc:HMP in the cell. metacyc:RXN-12613, no gene assigned.
- metacyc:HYDROXYMETHYLBILANE ⇌ metacyc:UROPORPHYRINOGEN-III + metacyc:WATER in the cell. metacyc:UROGENIIISYN-RXN, no gene assigned.
- 2 metacyc:ATP + 2 metacyc:GLN + 2 metacyc:WATER + metacyc:CPD-9049 → metacyc:CPD-689 + 2 metacyc:GLT + 2 metacyc:ADP + 2 metacyc:Pi + 3 metacyc:PROTON in the cell. metacyc:RXN-8769, no gene assigned.
- metacyc:ATP + metacyc:CYS + metacyc:GLT → metacyc:L-GAMMA-GLUTAMYLCYSTEINE + metacyc:PROTON + metacyc:Pi + metacyc:ADP in the cell. metacyc:GLUTCYSLIG-RXN, no gene assigned.
- metacyc:ATP + metacyc:Protein-ribulosamines ⇌ metacyc:ADP + metacyc:Protein-phospho-ribulosamines in the cell. metacyc:RXN-12003, no gene assigned.
- metacyc:ATP + metacyc:General-Protein-Substrates ⇌ metacyc:General-Phos-Protein-Substrates + metacyc:ADP in the cell. metacyc:2.7.11.13-RXN, no gene assigned.
- metacyc:ATP + metacyc:General-Protein-Substrates ⇌ metacyc:ADP + metacyc:General-Phos-Protein-Substrates in the cell. metacyc:2.7.11.12-RXN, no gene assigned.
- metacyc:ATP + metacyc:General-Protein-Substrates ⇌ metacyc:ADP + metacyc:General-Phos-Protein-Substrates in the cell. metacyc:2.7.11.11-RXN, no gene assigned.
- metacyc:ATP + metacyc:General-Protein-Substrates ⇌ metacyc:ADP + metacyc:General-Phos-Protein-Substrates in the cell. metacyc:2.7.12.2-RXN, no gene assigned.
- metacyc:Protein-erythrulosamines + metacyc:ATP ⇌ metacyc:Protein-phospho-erythrulosamines + metacyc:ADP in the cell. metacyc:RXN-12006, no gene assigned.
- metacyc:ATP + metacyc:General-Protein-Substrates ⇌ metacyc:ADP + metacyc:General-Phos-Protein-Substrates in the cell. metacyc:2.7.11.24-RXN, no gene assigned.
- metacyc:General-Phos-Protein-Substrates + metacyc:WATER → metacyc:General-Protein-Substrates + metacyc:Pi in the cell. metacyc:3.1.3.16-RXN, no gene assigned.
- metacyc:ATP + metacyc:General-Protein-Substrates → metacyc:ADP + metacyc:General-Phos-Protein-Substrates in the cell. metacyc:PROTEIN-KINASE-RXN, no gene assigned.
- metacyc:S-ADENOSYLMETHIONINE + metacyc:General-Protein-Substrates ⇌ metacyc:Protein-methylthio-L-aspartates + metacyc:ADENOSYL-HOMO-CYS in the cell. metacyc:RXN0-6366, no gene assigned.
- metacyc:PROTEIN-C-TERMINAL-S-ETC-CYSTEINE + metacyc:S-ADENOSYLMETHIONINE ⇌ metacyc:ADENOSYL-HOMO-CYS + metacyc:PROTEIN-C-TERMINAL-S-FARNESYL-L-CYSTEINE in the cell. metacyc:2.1.1.100-RXN, no gene assigned.
- metacyc:S-ADENOSYLMETHIONINE + metacyc:Guanine46-in-tRNA ⇌ metacyc:ADENOSYL-HOMO-CYS + metacyc:tRNA-Containing-N7-Methylguanine-46 in the cell. metacyc:TRNA-GUANINE-N7--METHYLTRANSFERASE-RXN, no gene assigned.
- metacyc:GLN + metacyc:CHORISMATE ⇌ metacyc:GLT + metacyc:4-AMINO-4-DEOXYCHORISMATE in the cell. metacyc:PABASYN-RXN, no gene assigned.
- metacyc:METHYLENE-THF-GLU-N + metacyc:ATP + metacyc:GLT → metacyc:METHYLENE-THF-GLU-N + metacyc:Pi + metacyc:ADP in the cell. metacyc:RXN0-2921, no gene assigned.
- metacyc:FORMYL-THF-GLU-N + metacyc:ATP + metacyc:GLT → metacyc:FORMYL-THF-GLU-N + metacyc:Pi + metacyc:ADP in the cell. metacyc:FORMYLTHFGLUSYNTH-RXN, no gene assigned.
- metacyc:ATP + metacyc:GLT → metacyc:ADP + metacyc:L-GLUTAMATE-5-P in the cell. metacyc:GLUTKIN-RXN, no gene assigned.
- 2 metacyc:CATECHOL + metacyc:OXYGEN-MOLECULE ⇌ 2 metacyc:CPD-385 + 2 metacyc:WATER in the cell. metacyc:CATECHOL-OXIDASE-RXN, no gene assigned.
- metacyc:OXYGEN-MOLECULE + metacyc:WATER + metacyc:7-METHYLXANTHINE → metacyc:CPD-12481 + metacyc:HYDROGEN-PEROXIDE in the cell. metacyc:RXN-11521, no gene assigned.
- metacyc:2-hydroxyacyl-glutathiones + metacyc:WATER ⇌ metacyc:GLUTATHIONE + metacyc:2-Hydroxy-carboxylates in the cell. metacyc:RXN-7919, no gene assigned.
- metacyc:Amino-Acids-20 + metacyc:GLUTATHIONE → metacyc:CYS-GLY + metacyc:5-L-GLUTAMYL-L-AMINO-ACID in the cell. metacyc:RXN-6601, no gene assigned.
- metacyc:5-L-GLUTAMYL-L-AMINO-ACID → metacyc:L-2-AMINO-ACID + metacyc:5-OXOPROLINE in the cell. metacyc:GAMMA-GLUTAMYLCYCLOTRANSFERASE-RXN, no gene assigned.
- metacyc:GLUTATHIONE + metacyc:CPD-10806 → metacyc:CPD-14704 in the cell. metacyc:RXN-13673, no gene assigned.
- metacyc:A-LIPID-HYDROPEROXIDE + 2 metacyc:GLUTATHIONE → metacyc:Lipids + metacyc:OXIDIZED-GLUTATHIONE + 2 metacyc:WATER in the cell. metacyc:1.11.1.12-RXN, no gene assigned.
- metacyc:CPD-9007 + metacyc:WATER → metacyc:CPD-10794 + metacyc:PROTON in the cell. metacyc:RXN-12055, no gene assigned.
- metacyc:4-CARBOXYMETHYLENEBUT-2-EN-4-OLIDE + metacyc:WATER → metacyc:CPD-294 + metacyc:PROTON in the cell. metacyc:CARBOXYMETHYLENEBUTENOLIDASE-RXN, no gene assigned.
- metacyc:3-P-SERINE + metacyc:WATER → metacyc:SER + metacyc:Pi in the cell. metacyc:RXN0-5114, no gene assigned.
- metacyc:INDOLE-3-GLYCEROL-P + metacyc:SER → metacyc:GAP + metacyc:TRP + metacyc:WATER in the cell. metacyc:TRYPSYN-RXN, no gene assigned.
- metacyc:GTP + metacyc:WATER → metacyc:GDP + metacyc:PROTON + metacyc:Pi in the cell. metacyc:RXN0-5462, no gene assigned.
- metacyc:GDP + metacyc:WATER → metacyc:GMP + metacyc:Pi + metacyc:PROTON in the cell. metacyc:GUANOSINE-DIPHOSPHATASE-RXN, no gene assigned.
- metacyc:Reduced-NrdH-Proteins + metacyc:GDP → metacyc:Oxidized-NrdH-Proteins + metacyc:DGDP + metacyc:WATER in the cell. metacyc:RXN0-748, no gene assigned.
- metacyc:CPD-170 + metacyc:WATER → metacyc:ALPHA-D-GALACTOSE + metacyc:CPD-1099 in the cell. metacyc:RXN-11501, no gene assigned.
- metacyc:CPD-12032 + metacyc:WATER → metacyc:CPD-12033 + metacyc:HYDROGEN-PEROXIDE in the cell. metacyc:RXN-11085, no gene assigned.
- metacyc:DIHYDRONEOPTERIN-P3 + metacyc:WATER → metacyc:PROTON + metacyc:PPI + metacyc:DIHYDRONEOPTERIN-P in the cell. metacyc:H2NEOPTERINP3PYROPHOSPHOHYDRO-RXN, no gene assigned.
- metacyc:MALTOTRIOSE + metacyc:WATER → metacyc:MALTOSE + metacyc:ALPHA-GLUCOSE in the cell. metacyc:RXN0-5183, no gene assigned.
- metacyc:CPD-6746 + metacyc:WATER → metacyc:Pi + metacyc:MYO-INOSITOL in the cell. metacyc:RXN-7253, no gene assigned.
- metacyc:WATER + metacyc:OLIGOPEPTIDES → metacyc:Peptides in the cell. metacyc:3.4.21.83-RXN, no gene assigned.
- metacyc:Sphingomyelins + metacyc:WATER → metacyc:Ceramides + metacyc:PHOSPHORYL-CHOLINE + metacyc:PROTON in the cell. metacyc:SPHINGOMYELIN-PHOSPHODIESTERASE-RXN, no gene assigned.
- metacyc:PHOSPHATIDYLCHOLINE + metacyc:Ceramides ⇌ metacyc:Sphingomyelins + metacyc:DIACYLGLYCEROL in the cell. metacyc:2.7.8.27-RXN, no gene assigned.
- metacyc:PHOSPHATIDYLCHOLINE + metacyc:DIACYLGLYCEROL → metacyc:2-Lysophosphatidylcholines + metacyc:Triacylglycerols in the cell. metacyc:RXN-1641, no gene assigned.
- metacyc:DIACYLGLYCEROL + metacyc:UDP-SULFOQUINOVOSE → metacyc:UDP + metacyc:SULFOQUINOVOSYLDIACYLGLYCEROL in the cell. metacyc:RXN-1224, no gene assigned.
- metacyc:Red-Thioredoxin + metacyc:UDP → metacyc:DUDP + metacyc:Ox-Thioredoxin + metacyc:WATER in the cell. metacyc:UDPREDUCT-RXN, no gene assigned.
- metacyc:Peptides-with-Leader-Sequence + metacyc:WATER → metacyc:Leader-Sequences + metacyc:Peptides in the cell. metacyc:3.4.21.89-RXN, no gene assigned.
- metacyc:ACRYLAMIDE + metacyc:WATER → metacyc:PROTON + metacyc:ACRYLATE + metacyc:AMMONIA in the cell. metacyc:R311-RXN, no gene assigned.
- metacyc:Dietary-retinyl-esters + metacyc:WATER → metacyc:CPD-13524 + metacyc:Long-Chain-Fatty-Acids in the cell. metacyc:RXN-12579, no gene assigned.
- metacyc:CPD-12173 + metacyc:WATER → metacyc:CPD-12175 + metacyc:PROTON + metacyc:CO-A in the cell. metacyc:3-HYDROXYISOBUTYRYL-COA-HYDROLASE-RXN, no gene assigned.
- metacyc:ATP + metacyc:GLN + metacyc:WATER + metacyc:UTP → metacyc:CTP + metacyc:GLT + 2 metacyc:PROTON + metacyc:Pi + metacyc:ADP in the cell. metacyc:CTPSYN-RXN, no gene assigned.
- metacyc:CTP + metacyc:Reduced-flavodoxins → metacyc:DCTP + metacyc:Oxidized-flavodoxins + metacyc:WATER in the cell. metacyc:RXN0-723, no gene assigned.
- metacyc:NIACINAMIDE + metacyc:WATER → metacyc:NIACINE + metacyc:PROTON + metacyc:AMMONIA in the cell. metacyc:NICOTINAMID-RXN, no gene assigned.
- metacyc:CPD-358 + metacyc:NAD + metacyc:WATER → metacyc:NADH + metacyc:D-LACTATE + 2 metacyc:PROTON in the cell. metacyc:LACTALDEHYDE-OXI-RXN, no gene assigned.
- 2 metacyc:Cytochromes-C-Oxidized + metacyc:D-LACTATE → 2 metacyc:Cytochromes-C-Reduced + metacyc:PYRUVATE + 2 metacyc:PROTON in the cell. metacyc:D-LACTATE-DEHYDROGENASE-CYTOCHROME-RXN, no gene assigned.
- metacyc:SPERMINE + metacyc:OXYGEN-MOLECULE + metacyc:WATER → metacyc:SPERMIDINE + metacyc:CPD-6082 + metacyc:HYDROGEN-PEROXIDE in the cell. metacyc:RXN-9015, no gene assigned.
- metacyc:ATP + metacyc:WATER → metacyc:ADP + metacyc:Pi + metacyc:PROTON in the cell. metacyc:RXN-11109, no gene assigned.
- metacyc:HOMO-CYS + metacyc:SER ⇌ metacyc:L-CYSTATHIONINE + metacyc:WATER in the cell. metacyc:CYSTATHIONINE-BETA-SYNTHASE-RXN, no gene assigned.
- metacyc:CPD-7224 + metacyc:WATER → metacyc:ACET + metacyc:L-CITRULLINE in the cell. metacyc:RXN-7933, no gene assigned.
- metacyc:CPD-10546 + metacyc:WATER → metacyc:METOH + metacyc:INDOLE ACETATE AUXIN + metacyc:PROTON in the cell. metacyc:RXN-10711, no gene assigned.
- metacyc:ATP + metacyc:GLN + metacyc:WATER + metacyc:L-aspartyl-tRNAAsn → metacyc:Charged-ASN-tRNAs + metacyc:GLT + metacyc:ADP + metacyc:Pi + 2 metacyc:PROTON in the cell. metacyc:6.3.5.6-RXN, no gene assigned.
- metacyc:N-Substituted-Aminoacyl-tRNA + metacyc:WATER → metacyc:N-Substituted-Amino-Acids + metacyc:tRNA-Holder in the cell. metacyc:AMINOCYL-TRNA-HYDROLASE-RXN, no gene assigned.
- metacyc:tRNA-Holder + metacyc:CPD-4211 → metacyc:PPI + metacyc:tRNA-Containing-6Isopentenyladenosine in the cell. metacyc:RXN0-6274, no gene assigned.
- metacyc:tRNA-Arg-adenosine34 + metacyc:WATER → metacyc:AMMONIA + metacyc:tRNA-Arg-inosine34 in the cell. metacyc:RXN0-1081, no gene assigned.
- metacyc:Protein-tyrosine-phosphates + metacyc:WATER → metacyc:Protein-Tyrosines + metacyc:Pi in the cell. metacyc:PROTEIN-TYROSINE-PHOSPHATASE-RXN, no gene assigned.
- metacyc:Protein-Tyrosines + metacyc:ATP → metacyc:Protein-tyrosine-phosphates + metacyc:PROTON + metacyc:ADP in the cell. metacyc:2.7.10.1-RXN, no gene assigned.
- metacyc:Protein-L-methionine + metacyc:Ox-Thioredoxin + metacyc:WATER ⇌ metacyc:Protein-L-Methionine-S-Oxides + metacyc:Red-Thioredoxin in the cell. metacyc:RXN-8668, no gene assigned.
- metacyc:Red-Thioredoxin + metacyc:Alkyl-Hydro-Peroxides → metacyc:Ox-Thioredoxin + metacyc:WATER + metacyc:Alcohols in the cell. metacyc:RXN0-5468, no gene assigned.
- metacyc:Protein-L-methionine + metacyc:Ox-Thioredoxin + metacyc:WATER ⇌ metacyc:Protein-L-methionine-R-S-oxides + metacyc:Red-Thioredoxin in the cell. metacyc:1.8.4.12-RXN, no gene assigned.
- metacyc:Red-Thioredoxin → metacyc:Ox-Thioredoxin + 2 metacyc:E- in the cell. metacyc:THIOREDOXIN-RXN, no gene assigned.
- metacyc:Oxidized-Plastocyanins + metacyc:E- → metacyc:Plastocyanin-Reduced in the cell. metacyc:RXN-12647, no gene assigned.
- metacyc:Deoxy-Ribonucleoside-Triphosphates + metacyc:Ox-Thioredoxin + metacyc:WATER ⇌ metacyc:Ribonucleoside-Triphosphates + metacyc:Red-Thioredoxin in the cell. metacyc:1.17.4.2-RXN, no gene assigned.
- metacyc:Ribonucleoside-Diphosphates + metacyc:Red-Thioredoxin → metacyc:Ox-Thioredoxin + metacyc:WATER + metacyc:Deoxy-Ribonucleoside-Diphosphates in the cell. metacyc:RIBONUCLEOSIDE-DIP-REDUCTI-RXN, no gene assigned.
- metacyc:Donor-H2 + metacyc:OXYGEN-MOLECULE + metacyc:Stearoyl-ACPs ⇌ metacyc:Oleoyl-ACPs + metacyc:Acceptor + 2 metacyc:WATER in the cell. metacyc:1.14.19.2-RXN, no gene assigned.
- metacyc:Palmitoleoyl-ACPs + metacyc:WATER → metacyc:ACP + metacyc:CPD-9245 + metacyc:PROTON in the cell. metacyc:RXN-9550, no gene assigned.
- metacyc:Ubiquitin-C-terminal-thioesters + metacyc:WATER ⇌ metacyc:Ubiquitins + metacyc:Thiols in the cell. metacyc:UBIQUITIN-THIOLESTERASE-RXN, no gene assigned.
- metacyc:Oleoyl-ACPs + metacyc:WATER → metacyc:OLEATE-CPD + metacyc:ACP in the cell. metacyc:3.1.2.14-RXN, no gene assigned.
- metacyc:Donor-H2 + metacyc:OLEATE-CPD + metacyc:OXYGEN-MOLECULE → metacyc:LINOLEIC_ACID + metacyc:Acceptor + 2 metacyc:WATER in the cell. metacyc:RXN-12776, no gene assigned.
- metacyc:CPD1G-768 + metacyc:WATER → metacyc:CPD1G-1344 + metacyc:Pi in the cell. metacyc:RXN1G-1435, no gene assigned.
- metacyc:CPD1G-771 + metacyc:WATER → metacyc:CPD1G-1345 + metacyc:Pi in the cell. metacyc:RXN1G-1436, no gene assigned.
- metacyc:CPD1G-772 + metacyc:WATER → metacyc:CPD1G-1346 + metacyc:Pi in the cell. metacyc:RXN1G-1437, no gene assigned.
- metacyc:CPD1G-773 + metacyc:WATER → metacyc:CPD1G-1353 + metacyc:Pi in the cell. metacyc:RXN1G-1438, no gene assigned.
- metacyc:CPD1G-774 + metacyc:WATER → metacyc:CPD1G-1354 + metacyc:Pi in the cell. metacyc:RXN1G-1439, no gene assigned.
- metacyc:Donor-H2 + metacyc:LINOLEIC_ACID + metacyc:OXYGEN-MOLECULE → metacyc:LINOLENIC_ACID + metacyc:Acceptor + 2 metacyc:WATER in the cell. metacyc:RXN-12766, no gene assigned.
- metacyc:LINOLENIC_ACID + metacyc:OXYGEN-MOLECULE → metacyc:CPD-8678 in the cell. metacyc:RXN-8497, no gene assigned.
- metacyc:LINOLENIC_ACID + metacyc:OXYGEN-MOLECULE → metacyc:CPD-725 in the cell. metacyc:RXN-1321, no gene assigned.
- metacyc:Donor-H2 + metacyc:LINOLENIC_ACID + metacyc:OXYGEN-MOLECULE → metacyc:Acceptor + 2 metacyc:WATER + metacyc:CPD-12653 in the cell. metacyc:RXN-8347, no gene assigned.
- metacyc:Acceptor + metacyc:L-LACTATE → metacyc:Donor-H2 + metacyc:PYRUVATE in the cell. metacyc:L-LACTDEHYDROGFMN-RXN, no gene assigned.
- metacyc:Donor-H2 + metacyc:CPD-8120 + metacyc:OXYGEN-MOLECULE → metacyc:Acceptor + 2 metacyc:WATER + metacyc:ARACHIDONIC_ACID in the cell. metacyc:RXN-8346, no gene assigned.
- metacyc:Acceptor + metacyc:CPD1F-98 → metacyc:Donor-H2 + metacyc:NEUROSPORENE in the cell. metacyc:RXN-8022, no gene assigned.
- metacyc:NEUROSPORENE ⇌ metacyc:CPD-7419 in the cell. metacyc:RXN-8038, no gene assigned.
- metacyc:NEUROSPORENE ⇌ metacyc:CPD-7422 in the cell. metacyc:RXN-8040, no gene assigned.
- metacyc:CPD3DJ-82 + metacyc:Donor-H2 + metacyc:OXYGEN-MOLECULE → metacyc:Ceramides + 2 metacyc:WATER + metacyc:Acceptor in the cell. metacyc:RXN3DJ-11100, no gene assigned.
- metacyc:Acceptor + metacyc:CPD-330 → metacyc:Donor-H2 + metacyc:ASCORBATE + metacyc:PROTON in the cell. metacyc:RXN-11153, no gene assigned.
- metacyc:Donor-H2 + metacyc:CPD-9872 + metacyc:OXYGEN-MOLECULE → metacyc:CPD-7158 + metacyc:Acceptor + metacyc:WATER in the cell. metacyc:RXN-9243, no gene assigned.
- metacyc:S-ADENOSYLMETHIONINE + metacyc:CPD-7158 → metacyc:ADENOSYL-HOMO-CYS + metacyc:CPD-9957 + metacyc:PROTON in the cell. metacyc:2.1.1.64-RXN, no gene assigned.
- metacyc:Acceptor + metacyc:CPD-7408 → metacyc:Donor-H2 + metacyc:CPD1F-98 in the cell. metacyc:RXN-8024, no gene assigned.
- metacyc:Acceptor + metacyc:CPD-342 ⇌ metacyc:ANDROST4ENE + metacyc:Donor-H2 in the cell. metacyc:RXN-12124, no gene assigned.
- metacyc:Reduced-Flavoproteins + metacyc:ANDROST4ENE + metacyc:OXYGEN-MOLECULE → metacyc:Oxidized-Flavoproteins + metacyc:WATER + metacyc:CPD66-26 in the cell. metacyc:RXN66-344, no gene assigned.
- metacyc:Reduced-Flavoproteins + metacyc:OXYGEN-MOLECULE + metacyc:CPD66-26 → metacyc:Oxidized-Flavoproteins + 2 metacyc:WATER + metacyc:CPD66-25 in the cell. metacyc:RXN66-345, no gene assigned.
- metacyc:Reduced-Flavoproteins + metacyc:OXYGEN-MOLECULE + metacyc:CPD66-25 → metacyc:ESTRONE + metacyc:Oxidized-Flavoproteins + metacyc:WATER + metacyc:FORMATE in the cell. metacyc:RXN66-346, no gene assigned.
- metacyc:3-Oxo-5-Alpha-Steroids + metacyc:Acceptor ⇌ metacyc:Donor-H2 + metacyc:3-Oxo-Delta-4-Steroids in the cell. metacyc:RXN-13682, no gene assigned.
- metacyc:CPD-9973 + metacyc:Donor-H2 + metacyc:OXYGEN-MOLECULE → metacyc:Acceptor + metacyc:EIF5A-HYPUSINE + metacyc:WATER in the cell. metacyc:DEOXYHYPUSINE-MONOOXYGENASE-RXN, no gene assigned.
- metacyc:Palmitoyl-ACPs + metacyc:Donor-H2 + metacyc:OXYGEN-MOLECULE → metacyc:Acceptor + metacyc:Palmitoleoyl-ACPs + 2 metacyc:WATER in the cell. metacyc:RXN-8389, no gene assigned.
- metacyc:Palmitoleoyl-ACPs + metacyc:MALONYL-ACP → metacyc:3-oxo-cis-vaccenoyl-ACPs + metacyc:CARBON-DIOXIDE + metacyc:ACP in the cell. metacyc:2.3.1.179-RXN, no gene assigned.
- metacyc:Red-Thioredoxin + metacyc:CDP → metacyc:DCDP + metacyc:Ox-Thioredoxin + metacyc:WATER in the cell. metacyc:CDPREDUCT-RXN, no gene assigned.
- metacyc:DCDP + metacyc:ATP → metacyc:ADP + metacyc:DCTP in the cell. metacyc:DCDPKIN-RXN, no gene assigned.
- metacyc:Red-Thioredoxin + metacyc:CPD-8990 → metacyc:Ox-Thioredoxin + metacyc:MET + metacyc:WATER in the cell. metacyc:1.8.4.14-RXN, no gene assigned.
- metacyc:Red-Thioredoxin + metacyc:CPD-8989 → metacyc:Ox-Thioredoxin + metacyc:MET + metacyc:WATER in the cell. metacyc:1.8.4.13-RXN, no gene assigned.
- metacyc:DUDP + metacyc:ATP → metacyc:ADP + metacyc:DUTP in the cell. metacyc:DUDPKIN-RXN, no gene assigned.
- metacyc:Reduced-NrdH-Proteins + metacyc:UDP → metacyc:Oxidized-NrdH-Proteins + metacyc:DUDP + metacyc:WATER in the cell. metacyc:RXN0-722, no gene assigned.
- metacyc:DIACYLGLYCEROL + metacyc:ACYL-COA → metacyc:Triacylglycerols + metacyc:CO-A in the cell. metacyc:DIACYLGLYCEROL-O-ACYLTRANSFERASE-RXN, no gene assigned.
- metacyc:DIACYLGLYCEROL + metacyc:CPD-14553 → metacyc:D-Galactosyl-12-diacyl-glycerols + metacyc:PROTON + metacyc:UDP in the cell. metacyc:2.4.1.46-RXN, no gene assigned.
- metacyc:D-Galactosyl-12-diacyl-glycerols + metacyc:CPD-14553 → metacyc:Galactosyl-galactosyl-diacyl-glycerols + metacyc:PROTON + metacyc:UDP in the cell. metacyc:RXN-1225, no gene assigned.
- metacyc:ATP + metacyc:DGDP → metacyc:ADP + metacyc:DGTP in the cell. metacyc:DGDPKIN-RXN, no gene assigned.
- metacyc:DGTP + metacyc:CPD-12377 → metacyc:PROTON + metacyc:CPD0-1905 in the cell. metacyc:RXN-11410, no gene assigned.
- metacyc:INDOLE-3-GLYCEROL-P ⇌ metacyc:INDOLE + metacyc:GAP in the cell. metacyc:RXN0-2381, no gene assigned.
- metacyc:D-SEDOHEPTULOSE-7-P + metacyc:GAP ⇌ metacyc:XYLULOSE-5-PHOSPHATE + metacyc:RIBOSE-5P in the cell. metacyc:1TRANSKETO-RXN, no gene assigned.
- metacyc:RIBOSE-5P ⇌ metacyc:RIBULOSE-5P in the cell. metacyc:RIB5PISOM-RXN, no gene assigned.
- metacyc:RIBULOSE-5P ⇌ metacyc:XYLULOSE-5-PHOSPHATE in the cell. metacyc:RIBULP3EPIM-RXN, no gene assigned.
- metacyc:XYLULOSE-5-PHOSPHATE + metacyc:ERYTHROSE-4P ⇌ metacyc:FRUCTOSE-6P + metacyc:GAP in the cell. metacyc:2TRANSKETO-RXN, no gene assigned.
- metacyc:D-SEDOHEPTULOSE-7-P + metacyc:GAP ⇌ metacyc:FRUCTOSE-6P + metacyc:ERYTHROSE-4P in the cell. metacyc:TRANSALDOL-RXN, no gene assigned.
- metacyc:FRUCTOSE-6P + metacyc:GLN → metacyc:D-GLUCOSAMINE-6-P + metacyc:GLT in the cell. metacyc:L-GLN-FRUCT-6-P-AMINOTRANS-RXN, no gene assigned.
- metacyc:GLC-6-P ⇌ metacyc:FRUCTOSE-6P in the cell. metacyc:PGLUCISOM-RXN, no gene assigned.
- metacyc:INDOLE + metacyc:OXYGEN-MOLECULE ⇌ metacyc:CPD-248 in the cell. metacyc:INDOLE-23-DIOXYGENASE-RXN, no gene assigned.
- metacyc:INDOLE + metacyc:SER → metacyc:WATER + metacyc:TRP in the cell. metacyc:RXN0-2382, no gene assigned.
- metacyc:S-HYDROXYMETHYLGLUTATHIONE ⇌ metacyc:GLUTATHIONE + metacyc:FORMALDEHYDE in the cell. metacyc:RXN-2961, no gene assigned.
- metacyc:S-LACTOYL-GLUTATHIONE ⇌ metacyc:GLUTATHIONE + metacyc:METHYL-GLYOXAL in the cell. metacyc:GLYOXI-RXN, no gene assigned.
- 2 metacyc:GLUTATHIONE + metacyc:Ox-Glutaredoxins → metacyc:Red-Glutaredoxins + metacyc:OXIDIZED-GLUTATHIONE in the cell. metacyc:PRODISULFREDUCT-A-RXN, no gene assigned.
- metacyc:GLUTATHIONE + metacyc:Poly-Gamma-Glutamylcysteine-Glycines → metacyc:GLY + metacyc:Poly-Gamma-Glutamylcysteine-Glycines in the cell. metacyc:2.3.2.15-RXN, no gene assigned.
- metacyc:PROTEIN-LIPOYLLYSINE + metacyc:GLY → metacyc:AMINOMETHYLDIHYDROLIPOYL-GCVH + metacyc:CARBON-DIOXIDE in the cell. metacyc:GCVP-RXN, no gene assigned.
- 2 metacyc:Cytochromes-C-Oxidized + metacyc:L-LACTATE → 2 metacyc:Cytochromes-C-Reduced + metacyc:PYRUVATE in the cell. metacyc:L-LACTATE-DEHYDROGENASE-CYTOCHROME-RXN, no gene assigned.
- metacyc:Ubiquinones + metacyc:DI-H-OROTATE → metacyc:Ubiquinols + metacyc:OROTATE in the cell. metacyc:RXN0-6491, no gene assigned.
- metacyc:ETF-Reduced + metacyc:CROTONYL-COA → metacyc:ETF-Oxidized + metacyc:BUTYRYL-COA + metacyc:PROTON in the cell. metacyc:BUTYRYL-COA-DEHYDROGENASE-RXN, no gene assigned.
- metacyc:Reduced-ferredoxins + metacyc:1516-DIHYDROBILIVERDIN → metacyc:Oxidized-ferredoxins + metacyc:3Z-PHYCOERYTHROBILIN in the cell. metacyc:1.3.7.3-RXN, no gene assigned.
- metacyc:CPD-13698 + metacyc:NAD → metacyc:CPD-13699 + metacyc:PROTON + metacyc:NADH in the cell. metacyc:RXN-12709, no gene assigned.
- metacyc:NAD + metacyc:CHOLINE → metacyc:NADH + metacyc:PROTON + metacyc:BETAINE_ALDEHYDE in the cell. metacyc:RXN-6021, no gene assigned.
- metacyc:CPD-12867 + metacyc:NAD → metacyc:CPD-12868 + metacyc:CARBON-DIOXIDE + metacyc:NADH in the cell. metacyc:RXN-11928, no gene assigned.
- metacyc:CPD-708 + metacyc:NAD → metacyc:CPD-698 + metacyc:PROTON + metacyc:NADH in the cell. metacyc:RXN-710, no gene assigned.
- metacyc:2-phospho-ligated-tRNA + metacyc:NAD → metacyc:NIACINAMIDE + metacyc:tRNAs + metacyc:WATER + metacyc:CPD-9007 in the cell. metacyc:2.7.1.160-RXN, no gene assigned.
- metacyc:DIHYDROLIPOYL-GCVH + metacyc:NAD → metacyc:PROTEIN-LIPOYLLYSINE + metacyc:NADH + metacyc:PROTON in the cell. metacyc:RXN-8629, no gene assigned.
- metacyc:PROTEIN-LIPOYLLYSINE + metacyc:Lipoyl-Protein ⇌ metacyc:Lipoyl-Protein-N6-lipoyllysine + metacyc:Gcv-H in the cell. metacyc:RXN-13032, no gene assigned.
- metacyc:Octanoyl-ACPs + metacyc:Gcv-H → metacyc:ACP + metacyc:Octanoylated-Gcv-H in the cell. metacyc:RXN-13037, no gene assigned.
- metacyc:Lipoyl-Protein + metacyc:Octanoylated-Gcv-H → metacyc:Gcv-H + metacyc:Octanoylated-domains in the cell. metacyc:RXN-13036, no gene assigned.
- 2 metacyc:S-ADENOSYLMETHIONINE + metacyc:Octanoylated-domains + 2 metacyc:CPD-7046 → metacyc:Lipoyl-Protein-N6-lipoyllysine + 2 metacyc:MET + 2 metacyc:CH33ADO in the cell. metacyc:RXN0-949, no gene assigned.
- metacyc:Saturated-2-Lysophosphatidates + metacyc:Saturated-Fatty-Acyl-ACPs → metacyc:2-3-4-Saturated-L-Phosphatidates + metacyc:ACP in the cell. metacyc:RXN0-5514, no gene assigned.
- metacyc:Saturated-Fatty-Acyl-ACPs + metacyc:MALONYL-ACP → metacyc:B-KETOACYL-ACP + metacyc:ACP + metacyc:CARBON-DIOXIDE in the cell. metacyc:3-OXOACYL-ACP-SYNTH-RXN, no gene assigned.
- metacyc:Myristoyl-ACPs + metacyc:MALONYL-ACP → metacyc:3-oxo-palmitoyl-ACPs + metacyc:ACP + metacyc:CARBON-DIOXIDE in the cell. metacyc:RXN-9539, no gene assigned.
- metacyc:CPD-12177 ⇌ metacyc:CH3-MALONATE-S-ALD in the cell. metacyc:RXN-14056, no gene assigned.
- metacyc:Palmitoyl-ACPs + metacyc:1-PALMITOYLGLYCEROL-3-PHOSPHATE → metacyc:CPD0-1422 + metacyc:ACP in the cell. metacyc:RXN0-6705, no gene assigned.
- metacyc:Palmitoyl-ACPs + metacyc:MALONYL-ACP → metacyc:3-oxo-stearoyl-ACPs + metacyc:CARBON-DIOXIDE + metacyc:ACP in the cell. metacyc:RXN3O-1803, no gene assigned.
- metacyc:THR → metacyc:2-OXOBUTANOATE + metacyc:PROTON + metacyc:AMMONIA in the cell. metacyc:THREDEHYD-RXN, no gene assigned.
- metacyc:Quinones + metacyc:MAL → metacyc:Reduced-Quinones + metacyc:OXALACETIC_ACID in the cell. metacyc:MALATE-DEHYDROGENASE-ACCEPTOR-RXN, no gene assigned.
- metacyc:Ox-FMN-Flavoproteins + metacyc:NADH-P-OR-NOP → metacyc:NAD-P-OR-NOP + metacyc:Red-FMNH2-Flavoproteins in the cell. metacyc:FMN-RED-RXN, no gene assigned.
- metacyc:NAD-P-OR-NOP + metacyc:TESTOSTERONE → metacyc:NADH-P-OR-NOP + metacyc:PROTON + metacyc:ANDROST4ENE in the cell. metacyc:1.1.1.51-RXN, no gene assigned.
- metacyc:Hexanoyl-ACPs + metacyc:MALONYL-ACP → metacyc:3-Oxo-octanoyl-ACPs + metacyc:ACP + metacyc:CARBON-DIOXIDE in the cell. metacyc:RXN-9523, no gene assigned.
- metacyc:2-KETOGLUTARATE + metacyc:OXYGEN-MOLECULE + metacyc:CPD1F-139 → metacyc:CPD-204 + metacyc:SUC + metacyc:CARBON-DIOXIDE in the cell. metacyc:RXN-115, no gene assigned.
- metacyc:3-SULFINOALANINE + metacyc:2-KETOGLUTARATE → metacyc:3-SULFINYL-PYRUVATE + metacyc:GLT in the cell. metacyc:3-SULFINOALANINE-AMINOTRANSFERASE-RXN, no gene assigned.
- metacyc:ADENINE + metacyc:PRPP → metacyc:AMP + metacyc:PPI in the cell. metacyc:ADENPRIBOSYLTRAN-RXN, no gene assigned.
- metacyc:cis-delta9-montanoyl-ACPs + metacyc:MALONYL-ACP → metacyc:ACP + metacyc:CARBON-DIOXIDE + metacyc:cis-delta11-3-oxo-melissoyl-ACPs in the cell. metacyc:RXN1G-138, no gene assigned.
- metacyc:Delta4-hexadecenoyl-ACPs + metacyc:MALONYL-ACP → metacyc:3-oxo-petroselinoyl-ACPs + metacyc:CARBON-DIOXIDE + metacyc:ACP in the cell. metacyc:RXN-8391, no gene assigned.
- metacyc:cis-delta15-gheddoyl-ACPs + metacyc:MALONYL-ACP → metacyc:cis-delta17-3-oxo-C36-ACPs + metacyc:ACP + metacyc:CARBON-DIOXIDE in the cell. metacyc:RXN1G-840, no gene assigned.
- metacyc:cis-delta19-C38-ACPs + metacyc:MALONYL-ACP → metacyc:cis-delta21-3-oxo-C40-ACPs + metacyc:ACP + metacyc:CARBON-DIOXIDE in the cell. metacyc:RXN1G-132, no gene assigned.
- metacyc:MALONYL-ACP + metacyc:Glutaryl-ACP-methyl-esters → metacyc:3-Ketopimeloyl-ACP-methyl-esters + metacyc:CARBON-DIOXIDE + metacyc:ACP in the cell. metacyc:RXN-11479, no gene assigned.
- metacyc:cis-delta13-lacceroyl-ACPs + metacyc:MALONYL-ACP → metacyc:cis-delta15-3-oxo-gheddoyl-ACPs + metacyc:ACP + metacyc:CARBON-DIOXIDE in the cell. metacyc:RXN1G-324, no gene assigned.
- metacyc:Cis-Delta7-tetradecenoyl-ACPs + metacyc:MALONYL-ACP → metacyc:3-oxo-cis-D9-hexadecenoyl-ACPs + metacyc:CARBON-DIOXIDE + metacyc:ACP in the cell. metacyc:RXN-10658, no gene assigned.
- metacyc:Decanoyl-ACPs + metacyc:MALONYL-ACP → metacyc:3-oxo-dodecanoyl-ACPs + metacyc:ACP + metacyc:CARBON-DIOXIDE in the cell. metacyc:RXN-9531, no gene assigned.
- metacyc:Malonyl-acp-methyl-ester + metacyc:MALONYL-ACP → metacyc:3-Ketoglutaryl-ACP-methyl-ester + metacyc:CARBON-DIOXIDE + metacyc:ACP in the cell. metacyc:RXN-11474, no gene assigned.
- metacyc:Octanoyl-ACPs + metacyc:MALONYL-ACP → metacyc:3-oxo-decanoyl-ACPs + metacyc:ACP + metacyc:CARBON-DIOXIDE in the cell. metacyc:RXN-9527, no gene assigned.
- metacyc:cis-delta7-cerotoyl-ACPs + metacyc:MALONYL-ACP → metacyc:cis-delta9-3-oxo-montanoyl-ACPs + metacyc:ACP + metacyc:CARBON-DIOXIDE in the cell. metacyc:RXN1G-218, no gene assigned.
- metacyc:ACETYL-ACP + metacyc:MALONYL-ACP → metacyc:Acetoacetyl-ACPs + metacyc:ACP + metacyc:CARBON-DIOXIDE in the cell. metacyc:3-OXOACYL-ACP-SYNTH-BASE-RXN, no gene assigned.
- metacyc:cis-delta5-lignoceroyl-ACPs + metacyc:MALONYL-ACP → metacyc:cis-delta7-3-oxo-cerotoyl-ACPs + metacyc:ACP + metacyc:CARBON-DIOXIDE in the cell. metacyc:RXN1G-306, no gene assigned.
- metacyc:Cis-Delta5-dodecenoyl-ACPs + metacyc:MALONYL-ACP → metacyc:3-oxo-cis-D7-tetradecenoyl-ACPs + metacyc:CARBON-DIOXIDE + metacyc:ACP in the cell. metacyc:RXN-10654, no gene assigned.
- metacyc:cis-delta3-behenoyl-ACPs + metacyc:MALONYL-ACP → metacyc:cis-delta5-3-oxo-lignoceroyl-ACPs + metacyc:CARBON-DIOXIDE + metacyc:ACP in the cell. metacyc:RXN1G-26, no gene assigned.
- metacyc:Butanoyl-ACPs + metacyc:MALONYL-ACP → metacyc:3-oxo-hexanoyl-ACPs + metacyc:ACP + metacyc:CARBON-DIOXIDE in the cell. metacyc:RXN-9516, no gene assigned.
- metacyc:MALONYL-ACP + metacyc:ACETYL-COA → metacyc:Acetoacetyl-ACPs + metacyc:CO-A + metacyc:CARBON-DIOXIDE in the cell. metacyc:2.3.1.180-RXN, no gene assigned.
- metacyc:Octanoyl-ACPs + metacyc:Lipoyl-Protein → metacyc:ACP + metacyc:Octanoylated-domains in the cell. metacyc:RXN0-947, no gene assigned.
- metacyc:Acetylated-histones ⇌ metacyc:Deacetylated-histones + metacyc:CPD-567 in the cell. metacyc:3.5.1.98-RXN, no gene assigned.
- metacyc:ADENOSINE + metacyc:ATP → metacyc:ADP + metacyc:AMP + metacyc:PROTON in the cell. metacyc:ADENOSINE-KINASE-RXN, no gene assigned.
- metacyc:P-HYDROXY-PHENYLPYRUVATE + metacyc:OXYGEN-MOLECULE → metacyc:HOMOGENTISATE + metacyc:CARBON-DIOXIDE in the cell. metacyc:4-HYDROXYPHENYLPYRUVATE-DIOXYGENASE-RXN, no gene assigned.
- metacyc:OXYGEN-MOLECULE + metacyc:HOMOGENTISATE → metacyc:4-MALEYL-ACETOACETATE + metacyc:PROTON in the cell. metacyc:HOMOGENTISATE-12-DIOXYGENASE-RXN, no gene assigned.
- metacyc:DIHYDROPTERIN-CH2OH-PP + metacyc:CPD-7652 → 2 metacyc:PROTON + metacyc:PPI + metacyc:CPD-10766 in the cell. metacyc:RXN-10009, no gene assigned.
- metacyc:CPD-4126 + 2 metacyc:NADPH → 2 metacyc:NADP + metacyc:CPD-4127 in the cell. metacyc:RXN-4210, no gene assigned.
- metacyc:CPD-4127 → metacyc:CPD-4142 in the cell. metacyc:RXN-4221, no gene assigned.
- metacyc:CPD-700 + 2 metacyc:NADPH → 2 metacyc:NADP + metacyc:CPD-706 in the cell. metacyc:RXN-707, no gene assigned.
- metacyc:CPD-706 → metacyc:CPD-4141 in the cell. metacyc:RXN-4222, no gene assigned.
- metacyc:NADPH + metacyc:HG+2 → metacyc:NADP + metacyc:PROTON + metacyc:HG0 in the cell. metacyc:MERCURY-II-REDUCTASE-RXN, no gene assigned.
- metacyc:CPD-8608 + metacyc:OXYGEN-MOLECULE + metacyc:NADPH → metacyc:NADP + metacyc:CPD-8609 + metacyc:WATER + metacyc:FORMATE in the cell. metacyc:RXN66-13, no gene assigned.
- metacyc:NICOTINE + metacyc:OXYGEN-MOLECULE + metacyc:NADPH → metacyc:CPD-2743 + metacyc:NADP + metacyc:WATER in the cell. metacyc:RXN66-81, no gene assigned.